Pathway: riboflavin biosynthesis
Organism: Syntrophobacter fumaroxidans (strain DSM 10017 / MPOB)

Class: Cofactor biosynthesis

Sub-pathway: riboflavin from 2-hydroxy-3-oxobutyl phosphate and 5-amino-6-(D-ribitylamino)uracil
Step 1 of 2: 6,7-dimethyl-8-ribityllumazine synthase, gene ribH (Sfum_1381), UniProt A0LI20, EC 2.5.1.78
  (2S)-2-hydroxy-3-oxobutyl phosphate + 5-amino-6-(D-ribitylamino)uracil = 6,7-dimethyl-8-(1-D-ribityl)lumazine + phosphate + 2 H2O + H(+) [RHEA:26152]
  Function: Catalyzes the formation of 6,7-dimethyl-8-ribityllumazine by condensation of 5-amino-6-(D-ribitylamino)uracil with 3,4-dihydroxy-2-butanone 4-phosphate. This is the penultimate step in the biosynthesis of riboflavin.
  Evidence for the pathway: by sequence model
